Berberine (cpd00563) in ModelSEED biochemistry

formula C20H18NO4, charge 1, mass 336.0; SMILES COc1ccc2cc3[n+](cc2c1OC)CCc1cc2c(cc1-3)OCO2; InChIKey YBHILYKTIRIUTE-UHFFFAOYSA-N

Synonyms: 5,6-dihydro-9,10-dimethoxy-1,3-benzodioxolo[5,6-a]benzo[g]quinolizinium; 7,8,13,13a-tetradehydro-9,10-dimethoxy-2,3-[methylenebis(oxy)]berbinium; 9,10-dimethoxy-2,3-(methylenedioxy)-7,8,13,13a-tetradehydroberbinium; 9,10-dimethoxy-5,6-dihydro[1,3]dioxolo[4,5-g]isoquino[3,2-a]isoquinolin-7-ium; Berberin; Umbellatine; umbellatine

KEGG C00757; MetaCyc BERBERINE; ChEBI 16118

Formed in:
- O2 + 2 Columbamine => 2 H2O + 2 Berberine (rxn00035, EC 1.21.3.2)
- 2 O2 + H+ + (S)-Canadine => 2 H2O2 + Berberine (rxn02067, EC 1.3.3.8)
- 2 NADP + (R)-Canadine <=> 2 NADPH + H+ + Berberine (rxn04955, EC 1.5.1.31)
Consumed in:
- NADPH + Berberine <=> NADP + 7,8-dihydroberberine (rxn43877)